Regulator: ZBTB7B (zinc finger and BTB domain containing 7B)
Species: Homo sapiens
Database: CollecTRI2
Regulator class: DNA-binding transcription factor
Content: signed links from curated resources and from text mining of abstracts (ExTRI2); counts in brackets are statements of an increase or a decrease

Activated targets (10):
- IFNB1 (interferon beta 1): ExTRI2; PMID 30017585
- IRS1 (insulin receptor substrate 1): ExTRI2; PMID 29420538
- STPG1 (sperm tail PG-rich repeat containing 1): ExTRI2 (3 up, 0 down); PMID 35379170
- MAF (MAF bZIP transcription factor): ExTRI2 (2 up, 0 down); PMID 31422869
- COL2A1 (collagen type II alpha 1 chain): ExTRI2, GEREDB (2 up, 0 down); PMID 10856292
- CDCP1 (CUB domain containing protein 1): ExTRI2, HTRI (2 up, 0 down); PMID 16926850
- SERPINA3 (serpin family A member 3): ExTRI2; PMID 22246292
- COL1A2 (collagen type I alpha 2 chain): ExTRI2; PMID 9370309, 17698844
- BCL6 (BCL6 transcription repressor): ExTRI2 (2 up, 0 down); PMID 31422869
- CISH (cytokine inducible SH2 containing protein): ExTRI2 (2 up, 0 down); PMID 24880459

Repressed targets (20):
- PRDM1 (PR/SET domain 1): ExTRI2; PMID 30638736
- RUNX3 (RUNX family transcription factor 3): ExTRI2 (1 up, 6 down); PMID 23310955, 24880459, 25129370, 35687698, 30638736
- TNFRSF12A (TNF receptor superfamily member 12A): ExTRI2 (0 up, 2 down); PMID 34353698
- CD40LG (CD40 ligand): ExTRI2 (1 up, 1 down); PMID 26896487
- CCR6 (C-C motif chemokine receptor 6): ExTRI2; PMID 35844574
- CD4 (CD4 molecule): ExTRI2, GEREDB, NTNU Curated (9 up, 6 down); PMID 17878336, 18776907, 17296789, 21435585, 25360000, 23310955, 30185787, 27260768 and 1 more
- NCR1 (natural cytotoxicity triggering receptor 1): ExTRI2; PMID 35844574
- IL17A (interleukin 17A): ExTRI2; PMID 35844574
- COL1A1 (collagen type I alpha 1 chain): ExTRI2, HTRI (6 up, 5 down); PMID 17698844, 9370309, 22139845, 18298657, 24949635
- UGDH (UDP-glucose 6-dehydrogenase): ExTRI2, GEREDB, NTNU Curated (0 up, 3 down); PMID 15982635
- CD8A (CD8 subunit alpha): ExTRI2, GEREDB, NTNU Curated (0 up, 14 down); PMID 19062319, 17296789, 23018457, 25360000, 22730529, 20810990, 29305435, 20809492 and 2 more
- FN1 (fibronectin 1): ExTRI2, GEREDB (0 up, 5 down); PMID 11691585, 9370309
- NFATC1 (nuclear factor of activated T cells 1): ExTRI2 (0 up, 2 down); PMID 35434449
- IFNG (interferon gamma): ExTRI2, NTNU Curated (0 up, 5 down); PMID 19062319, 23609452
- GZMB (granzyme B): ExTRI2; PMID 19062319
- EOMES (eomesodermin): ExTRI2 (1 up, 5 down); PMID 23609452, 29305435
- TBX21 (T-box transcription factor 21): ExTRI2; PMID 35844574
- SSTR2 (somatostatin receptor 2): ExTRI2 (0 up, 2 down); PMID 32426492
- IL6 (interleukin 6): ExTRI2; PMID 32828308
- CXXC5 (CXXC finger protein 5): ExTRI2; PMID 26896487

Targets with no sign in the literature, given a positive sign by the database's default rules (4):
- PTPRK (protein tyrosine phosphatase receptor type K): ExTRI2; PMID 17434290
- BGN (biglycan): ExTRI2; PMID 9421237
- TRIB2 (tribbles pseudokinase 2): ExTRI2; PMID 36884349
- ATXN1 (ataxin 1): ExTRI2; PMID 33709453
